Pathway figure: Hepatocellular carcinoma: Novel understandings and therapeutic strategies based on bile acids (Review)
Paper: Hepatocellular carcinoma: Novel understandings and therapeutic strategies based on bile acids (Review). Wenyu Luo, et al. Int J Oncol. 2022 Oct;61(4):117. PMC9450808, F2
Text mining of the figure suggests these Homo sapiens genes: CYP7A1, HSD3B7, CYP8B1, AKR1D1, AKR1C4, CYP27A1, CYP7B1, ABCD3, MICE, BAAT

Caption: Processes of BA synthesis. In the liver, the classical pathway is initiated by CYP7A1, the rate-limiting enzyme. CYP7A1 and HSD3B7 are able to convert cholesterol to form C4. CYP8B1 performs 12α-hydroxylation of C4. Subsequently, under the catalysis of AKR1D1, AKR1C4 and CYP27A1, THCA is generated. However, without 12α-hydroxylation, C4 is converted to DHCA. BACS or VLCS in the ER then ligate Co-A to the carboxyl groups. After transport by peroxisomal transporter ABCD3 and catalysis by a series of enzymes, THCA and DHCA synthesize cholyl-CoA and chenodeoxycholyl-CoA. These two substances are then conjugated to taurine or glycine by BAAT. The alternative pathway is mainly initiated by CYP27A1. Next, through CYP7B1 and other enzymes that belong to CYP proteins, cholesterol is being subjected to modifications to finally generate CDCA and a small amount of CA. Certain conjugated forms of BAs entering the intestine may be dissociated by BSH and bacterial 7α dehydroxylase may then convert CA and CDCA into DCA and LCA, respectively. CDCA may also be isomerized to UDCA. In mice, the generation of MCA was observed in addition to the above synthetic processes [Refs. (-,)]. BA, bile acid; BSH, BA hydrolase; HSD3B7, 3β-hydroxy-5-C27-steroid dehydrogenase; C4, 7α-hydroxy-4-cholesten-3-one; CYP, cytochrome P450; CYP8B1, sterol 12α-hydroxylase; CYP7B1, nonspecific oxysterol 7α-hydroxylase; AKR1D1, aldo-keto reductase family 1 member D1; BAAT, BA-CoA:amino acid N-acyltransferase; THCA, 3α,7α,12α-trihydroxy-5β cholestanoic acid; DHCA, 3α,7α-dihydroxy-5β cholestanoic acid; BACS, BA-Co-A synthase; VLCS, very long-chain Co-A synthase; ER, endoplasmic reticulum; CA, cholic acid; CDCA, chenodeoxycholic acid; UDCA, ursodeoxycholic acid; DCA, deoxycholic acid; LCA, lithocholic acid; MCA, muricholic acid; ABCD3, ATP binding cassette subfamily D member 3.
